# Adults
Organism: Homo sapiens
Source: UniProt tissue, tissue

Members (8):
- CASP2, CENPK, CREBZF, FANCM, FOXK1, NPAP1, RBM6, TSPOAP1